Pathway: fatty acid biosynthesis
Organism: Prochlorococcus marinus (strain MIT 9312)

Class: Lipid metabolism

Member: Acyl carrier protein, gene acpP (PMT9312_1701), UniProt Q318D3
  Location: Cytoplasm
  Function: Carrier of the growing fatty acid chain in fatty acid biosynthesis.
  Evidence for the pathway: by sequence model
Member: Beta-ketoacyl-[acyl-carrier-protein] synthase III, gene fabH (PMT9312_0138), UniProt Q31D45, EC 2.3.1.180
  malonyl-[ACP] + acetyl-CoA + H(+) = 3-oxobutanoyl-[ACP] + CO2 + CoA [RHEA:12080]
  Location: Cytoplasm
  Function: Catalyzes the condensation reaction of fatty acid synthesis by the addition to an acyl acceptor of two carbons from malonyl-ACP. Catalyzes the first condensation reaction which initiates fatty acid synthesis and may therefore play a role in governing the total rate of fatty acid production. Possesses both acetoacetyl-ACP synthase and acetyl transacylase activities. Its substrate specificity determines the biosynthesis of branched-chain and/or straight-chain of fatty acids.
  Evidence for the pathway: by sequence model
